Text mining of the figure suggests these Homo sapiens genes: STAT2, IRF9, TYK2, IRF3, ISG15
Text mining of the figure suggests these Mus musculus genes: Stat2, Irf9, Tyk2, Irf3, Isg15, Ifna

Caption: Cross-talk between SARS-CoV-2 nonstructural proteins (NSPs) and host cell signaling pathways mediates immune modulation. SARS-CoV-2 NSP-1, PLpro, and NSP-13 interfere with type I IFN signaling by mediating the inhibition of STAT1 and STAT2 phosphorylation, the deISGylation of IRF3, and the suppression of STAT2 phosphorylation, respectively. SARS-CoV-2 PLpro, NSP-6, and NSP-13 reduce TBK1 (TANK-binding kinase) phosphorylation, leading to the blockade of the RIG-1 pathway’. PLpro can also interfere with RIG-1 signaling through the deISGylate of MAD5 (melanoma differentiation-associated protein 5). NSP-14 and NSP-15 abolish IRF3 nuclear translocation, leading to the inhibition of type I IFN expression. SARS-CoV-2 PLpro and NSP-10 can enhance the proinflammatory response, and PLpro can enhance the extracellular release of ISG, which can trigger proinflammatory mediator production following binding with the LFA-1 receptor. NSP-10 can block NF-κB repression, promoting NF-κB pathway activation and IL-8 production. NSP-1 can suppress IFN-β, IFN-λ, ISRE, and IL-8 secretion by blocking mRNA translation.
Paper: Insight into the emerging role of SARS-CoV-2 nonstructural and accessory proteins in modulation of multiple mechanisms of host innate defense. Abualgasim Elgaili Abdalla, et al. Bosn J Basic Med Sci. 2021 Oct;21(5):515-527. PMC8381213, F1
Pathway figure: Insight into the emerging role of SARS-CoV-2 nonstructural and accessory proteins in modulation of multiple mechanisms of host innate defense
